# C1a-C1a:C1z+*-*+C1z:*-*; C1a-C1a:C1z+*-*+C2c:*-*; C1a-C1a:C1z+*-*+C2c:*-*; C1a-C1a:C1z+*-*+C2c:*-*; C1x-C1b:C1z+*-*+C2b:C1x-C1b; C1x-C1b:C1z+*-*+C2b:C1x-C1b; C1x-C2b:C1y+*-*+C1b:C1z-C2c; C1y-C1z:C1z+*+*-*+C1a+O2x:C1a+C5x-C1a+C1y; C1y-C2b:C1x+C1z+*-*+*+C1b:C1z-C2c; C1y-C2c:C1z+*-*+C1a:C1x+C1z-C1b+C2b; C1y-C2c:C1z+*-*+C1a:C1x+C1z-C1b+C2b; C1z-C2b:C1a+C1y-*+*:C1x+C1y-C1b+C2c; C1z-C2b:C1a+C1y-*+*:C1x+C1y-C1b+C2c; C1z-C2b:C1a+C1y-*+*:C1x+C1z-C1b+C2c; C1z-C2c:C1a+C1y+*-*+*+C1a:C1x+C1z-C1b+C2b; C1z-C2c:C1x-*:C1a+C1a+C1x-C1a+C1a+C2b; C1z-C2c:C1x-*:C1a+C1x+C1y-C1a+C1b+C2b; C5x-C1y:*-*:C1x+C1y+O5x-C1b+C1z+O2x; O5x-O2x:*-C1z:C5x-C1y
KEGG reaction class RC02715 (atom-type changes at the reaction centre, the different atoms and the matched atoms)

Substrate-product pairs:
(S)-2,3-Epoxysqualene / Friedelin

Reactions:
(S)-2,3-Epoxysqualene <=> Friedelin (R09910)
